Automatic matches of the figure's words to Homo sapiens gene names (unchecked): MIR761, LCN2, TWIST1, CDH2

Caption: Schematic diagram showing potential involvement of miR-761 inhibiting EMT in CRS mice through targeting LCN2 in the LCN2/Twist1 signaling pathway
Paper: MicroRNA-761 suppresses remodeling of nasal mucosa and epithelial–mesenchymal transition in mice with chronic rhinosinusitis through LCN2. Jinzhang Cheng, et al. Stem Cell Res Ther. 2020;11:151. PMC7147028, F8
Pathway figure: Schematic diagram showing potential involvement of miR-761 inhibiting EMT in CRS mice through targeting LCN2 in the LCN2/Twist1 signaling pathway
